Drug: Acotiamide hydrochloride (USAN)
KEGG drug D08838
Also called: Acotiamide hydrochloride hydrate (JAN)

[Properties]
Formula: C21H30N4O5S. 3H2O. HCl
Exact mass: 540.2021
Mol weight: 541.06

[Efficacy]
Prokinetic, Acetylcholinesterase inhibitor

[Targets]
ACHE

[Pathways of the targets]
Cholinergic synapse (hsa04725)

[Class]
Neuropsychiatric agent
DG01491  Muscarinic cholinergic receptor antagonist
DG01595  Cholinesterase inhibitor
DG01593  Acetylcholinesterase inhibitor

[Classification]
Anatomical Therapeutic Chemical (ATC) classification > A ALIMENTARY TRACT AND METABOLISM > A03 DRUGS FOR FUNCTIONAL GASTROINTESTINAL DISORDERS > A03F PROPULSIVES > A03FA Propulsives > A03FA10 Acotiamide
Therapeutic category of drugs in Japan > 2  Agents affecting individual organs > 23  Digestive organ agents > 239  Miscellaneous > 2399  Others
Drug groups > Neuropsychiatric agent > DG01491  Muscarinic cholinergic receptor antagonist
Drug groups > Neuropsychiatric agent > DG01595  Cholinesterase inhibitor > DG01593  Acetylcholinesterase inhibitor
Target-based classification of drugs > Enzymes > Hydrolases (EC3) > Carboxylic-ester hydrolases > ACHE
New drug approvals in Japan [br08318.html] > Drugs with new active ingredients
New drug approvals in the USA, Europe and Japan [br08328.html] > Approval dates by FDA, EMA and PMDA

[Comment]
Treatment of functional dyspepsia
Therapeutic category: 2399
ATC code: A03FA10
Product: D08838<JP>

[Cross-references]
CAS: 773092-05-0
PubChem: 96025521
LigandBox: D08838
